An enzyme class
Reactions measured:
- S,S-Dimethyl-beta-propiothetin <-> Acrylate + Dimethyl sulfide

EC 4.4.1.3, dimethylpropiothetin dethiomethylase (SABIO-RK enzyme)
Other names: S,S-dimethyl-beta-propiothetin dimethyl-sulfide-lyase (acrylate-forming); desulfhydrase; S,S-dimethyl-beta-propiothetin dimethyl-sulfide-lyase
Class: Lyases > Carbon-sulfur lyases > Carbon-sulfur lyases